Pathway figure: Schematic diagram showing the RAS-MAPK signal transduction pathway
Paper: LEOPARD Syndrome: Clinical Features and Gene Mutations. E. Martínez-Quintana, et al. Mol Syndromol. 2012 Oct;3(4):145-157. PMC3507272, Fig. 1
Candidate Homo sapiens genes, from OCR of the figure and alias matching: GRB2, BRAF, RAF1

Caption: Schematic diagram showing the RAS-MAPK signal transduction pathway. Receptor tyrosine kinases (RTKs) are the high-affinity cell surface receptors for many polypeptide growth factors, cytokines, and hormones. SHP2 is a ubiquitous protein-tyrosine phosphatase (PTP) which plays major biological functions in response to various growth factors, hormones or cytokines. Activation of SHP2 occurs upon interaction of phosphotyrosine residues from substrate or another protein with SH2 domains in these PTPs, promoting GRB2/SOS recruitment through direct binding to GRB2 (growth factor receptor-bound protein 2). GRB2 binds through its SH3 domains to the guanine nucleotide exchange factor (SOS), activating it. Activated SOS then promotes the removal of GDP from a member of the RAS subfamily (most notably HRAS or KRAS). RAS can then bind GTP and become active. Activated RAS activates the protein kinase activity of RAF1 kinase. RAF1 kinase phosphorylates and activates the MAPK/ERK kinases MEK1 and MEK2. MEK1 and MEK2 then phosphorylate and activate the ERK1 and ERK2 MAPKs. Activated ERKs translocate to the nucleus, where they phosphorylate and regulate various transcription factors leading to changes in gene expression. BRAF is also a member of the RAF kinase family of serine/threonine-specific protein kinases. BRAF is activated following GTP-bound RAS binding, and phosphorylates and activates the mitogen-activated protein kinase kinases (MEK1 and MEK2). Mitogen-activated protein kinase (MAPK) cascades are key signaling pathways involved in the regulation of normal cell proliferation, survival and differentiation. The syndromes and their mutated proteins are as indicated: red asterisk: LEOPARD syndrome; green asterisk: Noonan syndrome; blue asterisk: Cardio-facio-cutaneous syndrome (CFCS); brown asterisk: Costello syndrome (CS); violet asterisk: autoimmune lymphoproliferative syndrome.
